Curated chemical-gene interactions, Comparative Toxicogenomics Database (part 4 of 4)
Organism: Homo sapiens

- the compound results in increased xenobiotic transport across blood-brain barrier, in Cerebral Cortex, Capillaries, Endothelial Cells, Cell Line (PMID 36167171)

Compound: Chlorpyrifos (MeSH D004390)
